Reaction: alpha-D-talopyranose (MNXM57097) [side 1] = alpha-D-talopyranose (MNXM57097) [side 2]
Mass and charge balanced. Transport between compartments.

The same reaction in each source database:
- ModelSEED: alpha-D-talose [outside] = alpha-D-talose [inside]

Names: TRANS-RXNAVI-26433.ce.brachyexp.D-TALOSE_D-TALOSE

Source identifiers: ModelSEED rxn29464
MetaNetX MNXR178795
